A drug group

This drug group is Clonixin.
KEGG drug group DG01531

[Members]
* D03555  Clonixin (USAN/INN)
* D07728  Clonixin lysine salt
